Major metabolic pathway in cancer initiation by estrogens
Depurinating estrogen-DNA adducts, generators of cancer initiation: their minimization leads to cancer prevention. Ercole L. Cavalieri, et al. Clin Transl Med. 2016;5:12. PMC4792821, GA

Text mining of the figure suggests these Mus musculus genes: Cyp1b1, oh, Ezr
